Pathway: iron-sulfur cluster biosynthesis
Organism: Shigella flexneri serotype 5b (strain 8401)

Class: Cofactor biosynthesis

Member: Cysteine desulfurase IscS, gene iscS (SFV_2578), UniProt Q0T1Y9, EC 2.8.1.7
  (sulfur carrier)-H + L-cysteine = (sulfur carrier)-SH + L-alanine [RHEA:43892]
  Cofactors: pyridoxal 5'-phosphate
  Location: Cytoplasm
  Evidence for the pathway: by sequence model
Member: Cysteine desulfuration protein SufE, gene sufE (SFV_1702), UniProt Q0T494
  Location: Cytoplasm
  Function: Participates in cysteine desulfuration mediated by SufS. Cysteine desulfuration mobilizes sulfur from L-cysteine to yield L-alanine and constitutes an essential step in sulfur metabolism for biosynthesis of a variety of sulfur-containing biomolecules. Functions as a sulfur acceptor for SufS, by mediating the direct transfer of the sulfur atom from the S-sulfanylcysteine of SufS, an intermediate product of cysteine desulfuration process.
  Evidence for the pathway: by sequence model
